Candidate Homo sapiens genes, from OCR of the figure and alias matching: HOXA5, HOXB2, NOS3, HSPA8, DNAJC7, RHO, NRXN1, HSF1, SPP1, ITGAV, ITGB6, ITGB1

Caption: Enriched disease pathway networks in female and male neurons and microglia. AD compared to non-AD functionally enriched pathways with a BH-adjusted p value < 0.05 clustered into biological themes for a. excitatory and b. inhibitory neurons from the prefrontal cortex; c. neurons from the entorhinal cortex; and microglia from the d. prefrontal and e. entorhinal cortices. Lines represent gene set overlaps with magnitude showed by thickness
Paper: Sex-Stratified Single-Cell RNA-Seq Analysis Identifies Sex-Specific and Cell Type-Specific Transcriptional Responses in Alzheimer’s Disease Across Two Brain Regions. Stella A. Belonwu, et al. Mol Neurobiol. 2022;59(1):276-293. PMC8786804, F5
Pathway figure: Sex-Stratified Single-Cell RNA-Seq Analysis Identifies Sex-Specific and Cell Type-Specific Transcriptional Responses in Alzheimer’s Disease Across Two Brain Regions
